# MAD, mothers against decapentaplegic interacting protein
KEGG ortholog K04679
Symbol: MADHIP, SARA

[Pathways]
  Endocytosis (map04144)
  TGF-beta signaling pathway (map04350)

[Functional classification]
  KEGG Orthology (KO) > Brite Hierarchies > Protein families: metabolism > Protein phosphatases and associated proteins
  Protein phosphatases and associated proteins > Protein serine/threonine phosphatases > Phosphoprotein phosphatases (PPPs) > Protein phosphatase-1 > PP1-interacting proteins (PIPs)

[Genes in model organisms]
  Homo sapiens (human): ZFYVE9, ZFYVE16
  Mus musculus (house mouse): Zfyve16, Zfyve9
  Drosophila melanogaster (fruit fly): Sara
  Rattus norvegicus (rat): Zfyve9, Zfyve16
  Danio rerio (zebrafish): zfyve9a, zfyve9b, zfyve16

[References]
  Lin HK et al. Cytoplasmic PML function in TGF-beta signalling. Nature 431:205-11 (2004) doi:10.1038/nature02783
